Tyrosine metabolism /// in Acinetobacter baumannii ATCC 19606 = CIP 70.34 = JCM 6841
Subsystem of Curated model of A. baumannii ATCC 19606 (BioModels MODEL2406250008), a genome-scale metabolic model of Acinetobacter baumannii ATCC 19606 = CIP 70.34 = JCM 6841. It holds 1 reaction and 5 genes.

reaction | equation | compartment | EC | gene rule | PMID
O-methyltransferase protein | N-Methyltyramine + S-Adenosyl-L-methionine <-> Hordenine + S-Adenosyl-L-homocysteine | cytoplasm | 2.1.1.- | PROKKA_00281 or PROKKA_03576 or PROKKA_01712 or PROKKA_03458 or PROKKA_00186 | -

Genes: PROKKA_00281, PROKKA_03576, PROKKA_01712, PROKKA_03458, PROKKA_00186